Regulator: SHANK3
Type: protein
Organism: Homo sapiens
Identifier: Q9BYB0
Protein name: SH3 and multiple ankyrin repeat domains protein 3

Targets:
1. SHANK3 up-regulates Postsynaptic density assembly (phenotype) (indirect). PMID 28179641
2. SHANK3 up-regulates the quantity of GRIA1 by binding. PMID 28179641
3. SHANK3 up-regulates the quantity of GRIA2 by binding. PMID 28179641
4. SHANK3 up-regulates the quantity of GRIA3 by binding. PMID 28179641
5. SHANK3 up-regulates the quantity of GRIA4 by binding. PMID 28179641
6. SHANK3 up-regulates the activity of ACTN1 by relocalization. PMID 28179641
7. SHANK3 up-regulates the quantity of AMPA (protein family) by relocalization. PMID 28179641
8. SHANK3 up-regulates the quantity of NMDA (protein family) by relocalization. PMID 28179641